Galactose metabolism in Mannheimia succiniciproducens (strain KCTC 0769BP / MBEL55E)

Class: Carbohydrate metabolism

Member: Galactokinase, gene galK (MS0648), UniProt Q65UV5, EC 2.7.1.6
  alpha-D-galactose + ATP = alpha-D-galactose 1-phosphate + ADP + H(+) [RHEA:13553]
  Location: Cytoplasm
  Evidence for the pathway: by sequence model
